A compound

## Properties
  Formula: C6H13NO2
  Exact mass: 131.0946
  Mol weight: 131.17

The compound described above: beta-Alaninebetaine
KEGG compound C08263
Also called: beta-Alanine betaine; Propiobetaine; Trimethylalanine

## Cross-references
  CAS: 6458-06-6
  PubChem: 10462
  ChEBI: 28825
  KNApSAcK: C00001334
  NIKKAJI: J36.660I J934.436E
